SEMA4G: pathway-derived functional interactions
Reactome functional interaction network. Organism: Homo sapiens.

SEMA4G is acted on by [expression control] FOXA2.